Ortholog: nitrite reductase [NAD(P)H]
KEGG ortholog K00361
Symbol: nasB
EC: 1.7.1.4

[Reactions catalysed]
* Ammonia + 3 NAD+ + 2 H2O <=> Nitrite + 3 NADH + 3 H+ (R00787)
* Ammonia + 3 NADP+ + 2 H2O <=> Nitrite + 3 NADPH + 3 H+ (R00789)

[Pathways]
* Nitrogen metabolism (map00910)
* Metabolic pathways (map01100)
* Microbial metabolism in diverse environments (map01120)
* Nitrogen cycle (map01310)

[Modules]
* Assimilatory nitrate reduction, nitrate => ammonia (M00531)

[Functional classification]
* Enzymes > 1. Oxidoreductases > 1.7  Acting on other nitrogenous compounds as donors > 1.7.1  With NAD+ or NADP+ as acceptor > 1.7.1.4  nitrite reductase [NAD(P)H]

[Cross-references]
* COG: COG1251 COG2146
* GO: 0008942

[References]
* Lin JT et al. Structures of genes nasA and nasB, encoding assimilatory nitrate and nitrite reductases in Klebsiella pneumoniae M5al. J Bacteriol 175:2370-8 (1993) PMID:8468296
